Target: CLEC4C
Organism: Homo sapiens
Identifier: Q8WTT0
Protein name: C-type lectin domain family 4 member C

Regulation collected from pathway and interaction resources:
TCF4 (Transcription factor 4) induces transcription of CLEC4C [TRRUST, DoRothEA confidence D; PMID 20483924]
Binding partners, no direction known: MAL [HuRI, IntAct; PMID 32296183]

Intercellular roles and location: extracellular, intracellular, plasma membrane, receptor, transmembrane, transmembrane predicted